MTMR10: pathway-derived functional interactions
Reactome functional interaction network. Organism: Homo sapiens.

- MTMR10 is functionally linked, without direction, to [same complex, shared input] MTMR2.